L-tryptophan biosynthesis in Mycobacterium avium (strain 104)

Class: Amino-acid biosynthesis

Sub-pathway: L-tryptophan from chorismate
Step 3 of 5: Phosphoribosyl isomerase A, gene priA (MAV_3183), UniProt A0QHH8, EC 5.3.1.16, 5.3.1.24
  1-(5-phospho-beta-D-ribosyl)-5-[(5-phospho-beta-D-ribosylamino)methylideneamino]imidazole-4-carboxamide = 5-[(5-phospho-1-deoxy-D-ribulos-1-ylimino)methylamino]-1-(5-phospho-beta-D-ribosyl)imidazole-4-carboxamide [RHEA:15469]
  N-(5-phospho-beta-D-ribosyl)anthranilate = 1-(2-carboxyphenylamino)-1-deoxy-D-ribulose 5-phosphate [RHEA:21540]
  Location: Cytoplasm
  Evidence for the pathway: by sequence model
Step 4 of 5: Indole-3-glycerol phosphate synthase, gene trpC (MAV_3175), UniProt A0QHH0, EC 4.1.1.48
  1-(2-carboxyphenylamino)-1-deoxy-D-ribulose 5-phosphate + H(+) = (1S,2R)-1-C-(indol-3-yl)glycerol 3-phosphate + CO2 + H2O [RHEA:23476]
  Evidence for the pathway: by sequence model
Step 5 of 5: Tryptophan synthase alpha chain, gene trpA (MAV_3173), UniProt A0QHG8, EC 4.2.1.20
  (1S,2R)-1-C-(indol-3-yl)glycerol 3-phosphate + L-serine = D-glyceraldehyde 3-phosphate + L-tryptophan + H2O [RHEA:10532]
  Function: The alpha subunit is responsible for the aldol cleavage of indoleglycerol phosphate to indole and glyceraldehyde 3-phosphate.
  Evidence for the pathway: by sequence model
